Organism: Homo sapiens
Category: Drug Action

Description
Tenecteplase is a plasminogen activator, a modified form of recombinant human tissue, also known as Metalyse and Tnkase, used in emergencies such as myocardial infarction and pulmonary emboli. It is administered intravenously and travels through the bloodstream to target blood clots by activating plasminogen. Tenecteplase acts on plasminogen by cleaving an arginine-valine bond and converting it to its active form of plasmin. Plasmin then acts on the blood clot fibrin mesh and degrades it into degradation products eliminating the blood clot. Due to its anticoagulant and antiplatelet activity herbs and supplements with similar activity should be avoided such as garlic, ginger, bilberry, danshen, piracetam and ginkgo biloba.

Proteins
Coagulation factor VII (F7, P08709); Tissue factor (F3, P13726); Coagulation factor IX (F9, P00740); Prothrombin (F2, P00734); Coagulation factor VIII (F8, P00451); Coagulation factor V (F5, P12259); Coagulation factor X (F10, P00742); Plasminogen (PLG, P00747)

Compounds and other labels in the diagram
Calcium

References
PMID 33045929, PMID 35779553, PMID 35020806, PMID 6688357, PMID 2990550, PMID 14702039, PMID 2318848, PMID 3030813, PMID 14574404

Pathway: Tenecteplase Action Pathway (new) (SMP0126640, PW128242)